MNXR106286: Mitochondrial Carrier (MC)

Reaction: PMF [side 1] + L-histidine [side 2] + L-arginine [side 1] = PMF [side 2] + L-histidine [side 1] + L-arginine [side 2]
Mass and charge balanced. Transport between compartments.
Compounds:
- PMF (MNXM01; mnx:PMF), H, charge 1, SMILES [H+]
- L-histidine (MNXM1107769; chebi:57595), C6H9N3O2, charge 0, SMILES [NH3+][C@@H](CC1=CNC=N1)C(=O)[O-]
- L-arginine (MNXM739527; chebi:32682), C6H15N4O2, charge 1, SMILES NC(=[NH2+])NCCC[C@H]([NH3+])C(=O)[O-]
EC numbers: 2.A.29.19.1

The same reaction in each source database:
- BiGG r2407 (Mitochondrial Carrier (MC)): L-Histidine [cytosol] + L-Arginine [mitochondrion] + H+ [mitochondrion] = L-Arginine [cytosol] + H+ [cytosol] + L-Histidine [mitochondrion]
- VMH r2407: h [cytosol] + L-arginine [cytosol] + L-histidine [mitochondrion] => h [mitochondrion] + L-arginine [mitochondrion] + L-histidine [cytosol]
